# Bimatoprost Action Pathway (SMP0127009, PW128628)

Organism: Homo sapiens
Category: Drug Action

## Description
Bimatoprost is a prostaglandin analog with multiple medical applications. It belongs to the prostamide group of drugs and is available in both ophthalmic solution and implant forms. Primarily, bimatoprost is used to manage elevated intraocular pressure in conditions such as open-angle glaucoma and ocular hypertension. It achieves this by mimicking the effects of prostamides, particularly prostaglandin F2α, to stimulate aqueous humor outflow. This reduction in intraocular pressure helps prevent optic nerve damage. Additionally, bimatoprost is utilized for a cosmetic purpose – to treat eyelash hypotrichosis, a condition characterized by sparse eyelash growth. This application arose as an unintended but desirable side effect for patients using the drug. Bimatoprost has been approved for these purposes and is available under brand names like Latisse and Lumigan, marketed by Allergan. This versatile medication underscores the importance of understanding its pharmacological actions in different medical contexts.

## Proteins
Prostacyclin receptor (PTGIR, P43119)

## Compounds and other labels in the diagram
Activation; Bimatoprost; Magnesium; Protein

## References
PMID 29126136, PMID 11423534, PMID 11932268, PMID 12609998, PMID 11230166, PMID 14702039, PMID 12853948